Dad1 (MGI:MGI:101912)
GO-CAM causal activity model. Organism: Mus musculus.

Annotated activities:
- Dad1 acts causally upstream of or within negative regulation of apoptotic process [mutant phenotype: PMID 10748466]
- Dad1 acts causally upstream of or within blastocyst development (results in development of embryo) [mutant phenotype: PMID 10748466]